(+)-thujan-3-ol (cpd40161) in ModelSEED biochemistry

formula C10H18O, charge 0; SMILES CC(C)[C@@]12C[C@@H](O)[C@@H](C)[C@@H]1C2; InChIKey DZVXRFMREAADPP-AXTSPUMRSA-N

Synonyms: (+)-Thujol; (1R,3R,4S,5S)-1-isopropyl-4-methylbicyclo[3.1.0]hexan-3-ol; (1R,3R,4S,5S)-4-methyl-1(propan-2-yl)bicyclo[3.1.0]hexan-3-ol; (1R,3R,4S,5S)-4-methyl-1-(1-methylethyl)bicyclo(3.1.0)hexan-3-ol

ChEBI 63902

Consumed in:
- NADP + (+)-thujan-3-ol <=> NADPH + H+ + (+)-thujan-3-one (rxn50066)
- NAD + (+)-thujan-3-ol <=> NADH + H+ + (+)-thujan-3-one (rxn50067)